Organism: Homo sapiens
Source: OmniPath curated transcription factor targets

Targets, with the resources that list them (14):
- TPO (thyroid peroxidase): CollecTRI, DoRothEA, TRRUST; PMID 22284746
- STAR (steroidogenic acute regulatory protein): CollecTRI, DoRothEA, TRRUST; PMID 17431006
- PER2 (period circadian regulator 2): CollecTRI, DoRothEA, ExTRI, JASPAR, KEGG, SIGNOR, TRRUST; PMID 11798163, 14672706, 17660446, 19168071, 20852621, 21960634, 22750052, 23469106 and 2 more
- NR0B2 (nuclear receptor subfamily 0 group B member 2): CollecTRI, DoRothEA, ExTRI, NTNU.Curated, SIGNOR, TRRUST; PMID 17204240, 20674862
- BHLHE41 (basic helix-loop-helix family member e41): CollecTRI, DoRothEA, ExTRI, GEREDB, KEGG, TRRUST; PMID 14672706, 15147242, 16267380, 16685415
- PER1 (period circadian regulator 1): CollecTRI, DoRothEA, ExTRI, GOA, KEGG, Pavlidis2021, SIGNOR, TRRUST; PMID 10848603, 12397359, 15147242, 15193144, 17660446, 17994337, 19341811, 19605937 and 7 more
- CRY2 (cryptochrome circadian regulator 2): CollecTRI, DoRothEA, ExTRI, KEGG, SIGNOR, TRRUST; PMID 11798163, 16628007, 17660446, 20852621, 22750052
- KAT5 (lysine acetyltransferase 5): CollecTRI, DoRothEA, TRRUST; PMID 18458078
- DELEC1 (deleted in esophageal cancer 1): CollecTRI, TRRUST; PMID 14672706
- BHLHE40 (basic helix-loop-helix family member e40): CollecTRI, DoRothEA, FANTOM4, KEGG, Pavlidis2021, ReMap, TRRUST; PMID 14672706, 19032342
- PER3 (period circadian regulator 3): CollecTRI, DoRothEA, ExTRI, KEGG, SIGNOR, TRRUST; PMID 20852621, 22750052
- CRY1 (cryptochrome circadian regulator 1): CollecTRI, DoRothEA, ExTRI, KEGG, NTNU.Curated, SIGNOR, TFe, TRRUST; PMID 11798163, 14581485, 17660446, 18433872, 18728219, 19605937, 20817722, 20852621 and 2 more
- NAMPT (nicotinamide phosphoribosyltransferase): CollecTRI, DoRothEA, TRRUST; PMID 19299583
- NR3C1 (nuclear receptor subfamily 3 group C member 1): CollecTRI, DoRothEA, SIGNOR, TRRUST; PMID 21164265

Transcription factor: CLOCK (clock circadian regulator)
